A pathway in Bos taurus.

Steps of the pathway (the order is not curated; it follows the arrows of the diagram):
1. RBBP7 is linked to EZH2
2. RBBP7 is linked to EED
3. EZH2 is linked to TRIM35
4. EZH2 is linked to MORC3
5. EZH2 is linked to SETX
6. EZH2 is linked to JARID2
7. TRIM35 is linked to JARID2
8. MORC3 is linked to JARID2
9. SETX is linked to JARID2
10. EED is linked to TRIM35
11. EED is linked to STK38
12. EED is linked to MORC3
13. EED is linked to SETX
14. EED is linked to JARID2
15. STK38 is linked to EZH2
16. STK38 is linked to JARID2
17. AEBP2 is linked to JARID2
18. MTF2 is linked to TRIM35
19. MTF2 is linked to STK38
20. MTF2 is linked to EZH1
21. MTF2 is linked to EED
22. MTF2 is linked to RBBP4
23. MTF2 is linked to SUZ12
24. MTF2 is linked to ELL
25. EZH1 is linked to STK38
26. EZH1 is linked to JARID2
27. RBBP4 is linked to JARID2
28. SUZ12 is linked to JARID2
29. ELL is linked to JARID2
30. BCLAF1 is linked to JARID2
31. BCLAF1 is linked to THRAP3 (PMID 18794151)
32. THRAP3 is linked to JARID2

Gene products (16): MTF2, ELL, JARID2, TRIM35, STK38, THRAP3, BCLAF1, SETX, MORC3, RBBP7, AEBP2, EZH2, EED, SUZ12, EZH1, RBBP4

This is the pathway: Interactome of polycomb repressive complex 2 (PRC2)
Bos taurus pathway, WikiPathways WP3136
This pathway was inferred from Homo sapiens pathway WP2916 with a 100.0% conversion rate.
Classified as: regulatory pathway

A proposed interactome of Polycomb repressive complex 2 (PRC2), based on proteomics.

Diagram labels: Legend; Interaction identified by multiple replicates
References:
- Shen X et al. (2009) Jumonji modulates polycomb activity and self-renewal versus differentiation of stem cells. Cell. PMID 20064376
- Bracken CP et al. (2008) Regulation of cyclin D1 RNA stability by SNIP1. Cancer Res. PMID 18794151